# Neomycin palmitate (USAN)
KEGG drug D05141

Efficacy:
* Antibacterial, Protein biosynthesis inhibitor

Targets:
* 30S ribosomal subunit

Pathways of the targets:
* Ribosome (ko03010)

Interactions:
* Drug interaction

Class:
* Antibacterial
* DG01447  Aminoglycoside antibiotic

Classification:
* Anatomical Therapeutic Chemical (ATC) classification > A ALIMENTARY TRACT AND METABOLISM > A01 STOMATOLOGICAL PREPARATIONS > A01A STOMATOLOGICAL PREPARATIONS > A01AB Antiinfectives and antiseptics for local oral treatment > A01AB08 Neomycin
* Anatomical Therapeutic Chemical (ATC) classification > A ALIMENTARY TRACT AND METABOLISM > A07 ANTIDIARRHEALS, INTESTINAL ANTIINFLAMMATORY/ANTIINFECTIVE AGENTS > A07A INTESTINAL ANTIINFECTIVES > A07AA Antibiotics > A07AA01 Neomycin
* Anatomical Therapeutic Chemical (ATC) classification > B BLOOD AND BLOOD FORMING ORGANS > B05 BLOOD SUBSTITUTES AND PERFUSION SOLUTIONS > B05C IRRIGATING SOLUTIONS > B05CA Antiinfectives > B05CA09 Neomycin
* Anatomical Therapeutic Chemical (ATC) classification > D DERMATOLOGICALS > D06 ANTIBIOTICS AND CHEMOTHERAPEUTICS FOR DERMATOLOGICAL USE > D06A ANTIBIOTICS FOR TOPICAL USE > D06AX Other antibiotics for topical use > D06AX04 Neomycin
* Anatomical Therapeutic Chemical (ATC) classification > J ANTIINFECTIVES FOR SYSTEMIC USE > J01 ANTIBACTERIALS FOR SYSTEMIC USE > J01G AMINOGLYCOSIDE ANTIBACTERIALS > J01GB Other aminoglycosides > J01GB05 Neomycin
* Anatomical Therapeutic Chemical (ATC) classification > R RESPIRATORY SYSTEM > R02 THROAT PREPARATIONS > R02A THROAT PREPARATIONS > R02AB Antibiotics > R02AB01 Neomycin
* Anatomical Therapeutic Chemical (ATC) classification > S SENSORY ORGANS > S01 OPHTHALMOLOGICALS > S01A ANTIINFECTIVES > S01AA Antibiotics > S01AA03 Neomycin
* Anatomical Therapeutic Chemical (ATC) classification > S SENSORY ORGANS > S02 OTOLOGICALS > S02A ANTIINFECTIVES > S02AA Antiinfectives > S02AA07 Neomycin
* Anatomical Therapeutic Chemical (ATC) classification > S SENSORY ORGANS > S03 OPHTHALMOLOGICAL AND OTOLOGICAL PREPARATIONS > S03A ANTIINFECTIVES > S03AA Antiinfectives > S03AA01 Neomycin
* Drug groups > Antibacterial > DG01447  Aminoglycoside antibiotic > DG00003  Neomycin
* Antimicrobials > Antibacterials > Protein biosynthesis inhibitor > Aminoglycoside

Comment:
* ATC code: A01AB08 A07AA01 B05CA09 D06AX04 J01GB05 R02AB01 S01AA03 S02AA07 S03AA01
* Chemical structure group: DG00003
* Product (DG00003): D01618<JP/US>

Cross-references:
* CAS: 55298-68-5
* PubChem: 47206865
